EC 3.1.3.36: phosphoinositide 5-phosphatase (BRENDA) (part 1 of 4)
BRENDA pathways: degradation of aromatic, nitrogen containing compounds
KEGG pathways: Aminobenzoate degradation; Inositol phosphate metabolism; Microbial metabolism in diverse environments
MetaCyc pathways: 1D-myo-inositol hexakisphosphate biosynthesis II (mammalian); 3-phosphoinositide biosynthesis; 3-phosphoinositide degradation; D-myo-inositol (1,3,4)-trisphosphate biosynthesis; D-myo-inositol (1,4,5)-trisphosphate degradation; D-myo-inositol-5-phosphate metabolism

Matzaris, M.; Jackson, S.P.; Laxminarayan, K.M.; Speed, C.J.; Mitchell, C.A. Identification and characterization of the phosphatidylinositol-(4,5)-bisphosphate 5-phosphatase in human platelets (1994), J. Biol. Chem., 269, 3397-33402.
Organisms: Homo sapiens
Substrates and products: phosphatidyl-myo-inositol 4,5-bisphosphate + H2O -> phosphatidylinositol 4-phosphate + phosphate
Metals and ions: Ca2+ (no requirement); Mg2+ (required)
KM: 0.25 mM for phosphatidyl-myo-inositol 4,5-bisphosphate
Localisation: cytoskeleton; cytosol; membrane
Source tissue: platelet

Dawson, R.M.C.; Thompson, W. The triphosphoinositide phosphomonoesterase of brain tissue (1964), Biochem. J., 91, 244-250.
Organisms: Bos taurus
Protein: ox
Substrates and products: phosphatidyl-myo-inositol 4,5-bisphosphate + H2O -> phosphatidylinositol 4-phosphate + phosphate
Metals and ions: Mg2+ (required); NaCl (stimulates)
Activators (+): reduced glutathione (required for full activity)
Inhibitors (-): PCMB; Phenylmercury acetate
Source tissue: brain
pH optimum: 6.8

Mack, S.E.; Palmer, F.B.St.C. Evidence for a specific phosphatidylinositol 4-phosphate phosphatase in human erythrocyte membranes (1984), J. Lipid Res., 25, 75-85.
Organisms: Canis lupus familiaris, Homo sapiens, Oryctolagus cuniculus, Ovis aries, Platyrrhini, Rattus norvegicus
Substrates and products: phosphatidyl-myo-inositol 4,5-bisphosphate + H2O -> phosphatidylinositol 4-phosphate + phosphate [Homo sapiens, Rattus norvegicus, Oryctolagus cuniculus, Ovis aries, Canis lupus familiaris, Platyrrhini]
Metals and ions: Mg2+ [Rattus norvegicus, Oryctolagus cuniculus]; Mg2+ (required) [Homo sapiens, Platyrrhini]
Localisation: cytosol [Homo sapiens, Rattus norvegicus, Oryctolagus cuniculus, Ovis aries, Canis lupus familiaris, Platyrrhini]; membrane [Homo sapiens, Rattus norvegicus, Oryctolagus cuniculus, Ovis aries, Canis lupus familiaris, Platyrrhini]
Source tissue: erythrocyte [Homo sapiens, Rattus norvegicus, Oryctolagus cuniculus, Canis lupus familiaris, Platyrrhini]

Mack, S.E.; Palmer, F.B.St.C. Soluble and membrane-bound polyphosphoinositide phosphohydrolases in mammalian erythrocytes (1988), Biochem. Cell Biol., 66, 199-207.
Organisms: Homo sapiens, Oryctolagus cuniculus, Rattus norvegicus, Sus scrofa, Ovis aries
Protein: a Ca2+-dependent enzyme and a Mg2+-dependent enzyme [Homo sapiens, Oryctolagus cuniculus, Rattus norvegicus, Sus scrofa]
Substrates and products: phosphatidyl-myo-inositol 4,5-bisphosphate + H2O -> phosphatidylinositol 4-phosphate + phosphate [Homo sapiens, Sus scrofa, Ovis aries]; phosphatidyl-myo-inositol 4,5-bisphosphate + H2O -> phosphatidylinositol 4-phosphate + phosphate (1-(3-sn-phosphatidyl)-D-myo-inositol 4,5-bisphosphate) [Rattus norvegicus, Oryctolagus cuniculus]
Metals and ions: Ca2+ (a Ca2+-dependent enzyme and a Mg2+-dependent enzyme) [Homo sapiens, Rattus norvegicus, Sus scrofa, Oryctolagus cuniculus]; Mg2+ (a Ca2+-dependent enzyme and a Mg2+-dependent enzyme) [Homo sapiens, Rattus norvegicus, Sus scrofa, Oryctolagus cuniculus]
Localisation: cytosol [Homo sapiens, Rattus norvegicus, Oryctolagus cuniculus, Ovis aries]; cytosol (preferential localization of the Mg2+-dependent enzyme in cytosol) [Sus scrofa]; membrane [Homo sapiens, Rattus norvegicus, Oryctolagus cuniculus, Ovis aries]
Source tissue: erythrocyte [Homo sapiens, Rattus norvegicus, Oryctolagus cuniculus]

Koutouzov, S.; Marche, P. The Mg2+-activated phosphatidylinositol 4,5-bisphosphate-specific phosphomonoesterase of erythrocyte membrane (1982), FEBS Lett., 144, 16-20.
Organisms: Rattus norvegicus
Substrates and products: phosphatidyl-myo-inositol 4,5-bisphosphate + H2O -> phosphatidylinositol 4-phosphate + phosphate
Metals and ions: Ca2+ (no requirement); Mg2+ (activated)
Localisation: membrane
Source tissue: erythrocyte

Roach, P.D.; Palmer, F.B.St.C. Human erythrocyte cytosol phosphatidyl-inositol-bisphosphate phosphatase (1981), Biochim. Biophys. Acta, 661, 323-333.
Organisms: Homo sapiens
Substrates and products: no activity with 1-(3-sn-phosphatidyl)-D-myo-inositol 4-phosphate; myo-inositol 1,4,5-trisphosphate + H2O -> inositol 1,4-diphosphate + phosphate; phosphatidyl-myo-inositol 4,5-bisphosphate + H2O -> phosphatidylinositol 4-phosphate + phosphate
Metals and ions: Mg2+ (required); Mg2+ (Km: 0.012 mM)
Inhibitors (-): ammonyx LO; Ca2+ (competitive with Mg2+ in presence of optimal concentrations of Mg2+); hemoglobin (at concentrations higher than 1% W/v); neomycin (inhibits only in absence of Triton X-100)
KM: 0.27 mM for phosphatidyl-myo-inositol 4,5-bisphosphate
Specific activity: 0.765 µmol/min/mg
Localisation: cytosol
Source tissue: erythrocyte
Subunits: x * 50000-53000, and a polypeptide of 100000-105000 Da at lower quantity
Molecular weight: 104000 Da (gel filtration)
pH optimum: 6.8-8
Temperature range: activity declines sharply at temperatures above 37°C
Thermal stability: 4 °C (half-life: about 1 day)
Stability: inactivated by freezing; Triton X-100 stabilizes
Storage: 4°C, half-life: about 1 day
Purification: partial

Palmer, F.B.St.C. The phosphatidyl-myo-inositol-4,5-biphosphate phosphatase from Crithidia fasciculata (1981), Can. J. Biochem., 59, 469-476.
Organisms: Crithidia fasciculata
Substrates and products: myo-inositol 1,4,5-trisphosphate + H2O -> inositol 1,4-diphosphate + phosphate (at 2% of the activity with phosphatidyl-myo-inositol 4,5-bisphosphate); phosphatidyl-myo-inositol 4,5-bisphosphate + H2O -> phosphatidylinositol 4-phosphate + phosphate
Inhibitors (-): 5,5'-dithiobis(2-nitrobenzoate) (25-40% inhibition at 0.1 mM, 85-90% inhibition at 5 mM); cetyltrimethylammonium bromide (reduced activity in presence of both Triton X-100 and cetyltrimethylammonium bromide); EDTA; o-Iodosobenzoate (25-40% inhibition at 0.1 mM, 85-90% inhibition at 5 mM); p-chloromercuriphenylsulfonate (0.1 mM, 98% inhibition); PCMB (0.1 mM, 98% inhibition); Triton X-100 (reduced activity in presence of both Triton X-100 and cetyltrimethylammonium bromide)
KM: 0.24 mM for phosphatidyl-myo-inositol 4,5-bisphosphate
Specific activity: 0.044-0.11 µmol/min/mg; 63.8 µmol/min/mg
Localisation: cytosol
Subunits: x * 57000, formation of larger aggregates in the absence of salt, SDS-PAGE
Molecular weight: 57000 Da (x * 57000, formation of larger aggregates in the absence of salt, SDS-PAGE); 114000-120000 Da (gel filtration)

Akhtar, R.A.; Abdel-Latif, A.A. Studies on the properties of triphosphoinositide phosphomonoesterase and phosphodiesterase of rabbit iris smooth muscle (1978), Biochim. Biophys. Acta, 527, 159-170.
Organisms: Oryctolagus cuniculus
Substrates and products: phosphatidyl-myo-inositol 4,5-bisphosphate + H2O -> phosphatidylinositol 4-phosphate + phosphate
Metals and ions: Ca2+ (0.1 mM, 32% stimulation); Mg2+ (0.1-1 mM, 62% stimulation); no requirement for divalent cations
Activators (+): Cys (stimulates); dithiothreitol (stimulates); mercaptoethanol (stimulates)
Inhibitors (-): EDTA (1 mM, 22% inhibition); GSSG; PCMB
Localisation: 77% of the activity is localized in the particulate fraction
Source tissue: iris
pH optimum: 7.2
pH range: 7.2-8.4 (pH 7.2: optimum, pH 8.4: about 65% of maximal activity)
Temperature optimum: 37 °C
Temperature range: 37-60 °C (37°C: optimum, 60°C: about 27% of maximal activity)

Whiting, P.H.; Palmano, K.P.; Hawthorne, J.N. Enzymes of myo-inositol and inositol lipid metabolism in rats with streptozotocin-induced diabetes (1979), Biochem. J., 179, 549-553.
Organisms: Rattus norvegicus
Natural substrates and products: the diabetic state does not affect enzyme activity
Substrates and products: phosphatidyl-myo-inositol 4,5-bisphosphate + H2O -> phosphatidylinositol 4-phosphate + phosphate
Source tissue: brain; sciatic nerve

Sheltawy, A.; Brammer, M.; Borrill, D. The subcellular distribution of triphosphoinositide phosphomonoesterase in guinea-pig brain (1972), Biochem. J., 128, 579-586.
Organisms: Cavia porcellus
Substrates and products: phosphatidyl-myo-inositol 4,5-bisphosphate + H2O -> phosphatidylinositol 4-phosphate + phosphate
Metals and ions: KCl (0.1 M, stimulates)
Inhibitors (-): EDTA
KM: 0.143 mM for phosphatidyl-myo-inositol 4,5-bisphosphate
Localisation: outer membrane
Source tissue: brain
pH optimum: 6.7-7.3
pH range: 6.1-8.1 (pH 6.1: about 30% of maximal activity, pH 8.1: about 20% of maximal activity)

Cooper, P.H.; Hawthorne, J.N. Phosphomonoesterase hydrolysis of polyphosphoinositides in rat kidney: Properties and subcellular localization of the enzyme system (1975), Biochem. J., 150, 537-551.
Organisms: Rattus norvegicus
Substrates and products: phosphatidyl-myo-inositol 4,5-bisphosphate + H2O -> phosphatidylinositol 4-phosphate + phosphate
Metals and ions: Ca2+ (activates); Li+ (activates); Mg2+ (activated)
Inhibitors (-): cetyltrimethylammonium bromide (only activates when added with the substrate and in the presence of Mg2+); Cutsum; sodium deoxycholate; Triton X-100
Localisation: Golgi apparatus
Source tissue: kidney (the enzyme is more active in the kidney cortex than in the medulla)
pH optimum: 7.5
pH range: 6.5-8.3 (pH 6.5: about 60% of maximal activity, pH 8.3: about 50% of maximal activity)

Lefebvre, Y.A.; White, D.A.; Hawthorne, J.N. Diphosphoinositide metabolism in bovine adrenal medulla (1976), Can. J. Biochem., 54, 746-753.
Organisms: Bos taurus
Substrates and products: phosphatidyl-myo-inositol 4,5-bisphosphate + H2O -> phosphatidylinositol 4-phosphate + phosphate
Localisation: microsome
Source tissue: adrenal medulla

Abdel-Latif, A.; Akhtar, R.A.; Hawthorne, J. Acetylcholine increases breakdown of triphosphoinositide of rabbit iris muscle prelabelled with phosphate (1977), Biochem. J., 162, 61-73.
Organisms: Oryctolagus cuniculus
Natural substrates and products: acetylcholine increases activity
Substrates and products: phosphatidyl-myo-inositol 4,5-bisphosphate + H2O -> phosphatidylinositol 4-phosphate + phosphate
Localisation: particulate fraction
Source tissue: iris (iris smooth muscle)

Sakisaka, T.; Itoh, T.; Miura, K.; Takenawa, T. Phosphatidylinositol 4,5-bisphosphate phosphatase regulates the rearrangement of actin filaments (1997), Mol. Cell. Biol., 17, 3841-3849.
Organisms: Bos taurus
Natural substrates and products: the enzyme participates in the rearrangement of actin filaments that occurs in growth factor-stimulated cells
Substrates and products: phosphatidyl-myo-inositol 4,5-bisphosphate + H2O -> phosphatidylinositol 4-phosphate + phosphate
Source tissue: brain
Cloning: expression in COS7 cells

Zhang, X.; Jefferson, A.B.; Auethavekiat, V.; Majerus, P.W. The protein deficient in Lowe syndrome is a phosphatidylinositol-4,5-bisphosphate 5-phosphatase (1995), Proc. Natl. Acad. Sci. USA, 92, 4853-4856.
Organisms: Homo sapiens
Natural substrates and products: the X-chromosome encoded enzyme is deficient in oculocerebrorenal syndrome
Substrates and products: inositol 1,3,4,5-tetrakisphosphate + H2O -> inositol 1,3,4-trisphosphate + phosphate; myo-inositol 1,4,5-trisphosphate + H2O -> inositol 1,4-diphosphate + phosphate; phosphatidyl-myo-inositol 4,5-bisphosphate + H2O -> phosphatidylinositol 4-phosphate + phosphate
Source tissue: platelet
Cloning: expression in baculovirus-infected Sf9 cells

Zhang, X.; Hartz, P.A.; Philip, E.; Racusen, L.C.; Majerus, P.W. Cell lines from kidney proximal tubules of a patient with Lowe syndrome lack OCRL inositol polyphosphate 5-phosphatase and accumulate phosphatidylinositol 4,5-bisphosphate (1998), J. Biol. Chem., 273, 1574-1582.
Organisms: Homo sapiens
Natural substrates and products: the X-chromosome encoded enzyme is deficient in oculocerebrorenal syndrome; the enzyme may function in lysosomal membrane trafficking by regulating the specific pool of phosphatidylinositol 4,5-diphosphate that is associated with lysosomes
Substrates and products: inositol 1,3,4,5-tetrakisphosphate + H2O -> inositol 1,3,4-trisphosphate + phosphate; myo-inositol 1,4,5-trisphosphate + H2O -> inositol 1,4-diphosphate + phosphate; myo-inositol 3,4,5-trisphosphate + H2O -> ?; phosphatidyl-myo-inositol 4,5-bisphosphate + H2O -> phosphatidylinositol 4-phosphate + phosphate
KM: 0.028 mM for Inositol 1,3,4,5-tetrakisphosphate; 0.123 mM for Inositol 1,4,5-trisphosphate
Localisation: lysosome (enzyme is associated with the lysosomal membrane)
Source tissue: kidney cell line (cell lines from kidney proximal tubules of a patient with Lowe syndrome and a normal individual)

Suchy, S.F.; Olivos-Glander, I.; Nussbaum, R.L. Lowe syndrome, a deficiency of a phosphatidyl-inositol 4,5-bisphosphate 5-phosphatase in the Golgi apparatus (1995), Hum. Mol. Genet., 4, 2245-2250.
Organisms: Homo sapiens
Natural substrates and products: the X-chromosome encoded enzyme is deficient in oculocerebrorenal syndrome; the primary defect in oculocerebrorenal syndrome of Lowe is a deficiency of Golgi phosphatidylinositol 4,5-diphosphate phosphatase. This disorder results from dysregulation of Golgi function and in this way causes developmental defects in the lens and abnormal renal and neurological function
Substrates and products: phosphatidyl-myo-inositol 4,5-bisphosphate + H2O -> phosphatidylinositol 4-phosphate + phosphate
Localisation: Golgi apparatus
Source tissue: kidney cell line (fibroblast cell line from patients with oculocerebrorenal syndrome of Lowe)

Palmer, F.B.S.C. Enzymes that degrade phosphatidylinositol 4-phosphate and phosphatidylinositol 4,5-bisphosphate have different developmental profiles in chick brain (1990), Biochem. Cell Biol., 68, 800-803.
Organisms: Gallus gallus
Substrates and products: phosphatidyl-myo-inositol 4,5-bisphosphate + H2O -> phosphatidylinositol 4-phosphate + phosphate
Source tissue: brain (embryonic and myelinated brain, the specific activity increases with myelination)

Palmer, F.B.S.C.; Theolis, R.; Cook, H.W.; Byers, D.M. Purification of two immunologically related phosphatidylinositol-(4,5)-bisphosphate phosphatases from bovine brain cytosol (1994), J. Biol. Chem., 269, 3403-3410.
Organisms: Bos taurus
Substrates and products: myo-inositol 1,4,5-trisphosphate + H2O -> inositol 1,4-diphosphate + phosphate (at 17% of the activity with phosphatidyl-myo-inositol 4,5-bisphosphate); myo-inositol 1,4,5-trisphosphate + H2O -> inositol 1,4-diphosphate + phosphate (at 30% of the activity with phosphatidyl-myo-inositol 4,5-bisphosphate); phosphatidyl-myo-inositol 4,5-bisphosphate + H2O -> phosphatidylinositol 4-phosphate + phosphate
Metals and ions: Co2+ (stimulates with 85-90% of the optimal activity in presence of Mg2+); Mg2+ (required); Mn2+ (as effective in stimulation as Mg2+)
Inhibitors (-): 2,3-diphosphoglycerate
Source tissue: brain
Subunits: x * 115000, SDS-PAGE
Molecular weight: 115000 Da (x * 115000, SDS-PAGE)
Storage: -20°C, 0.1 M NaCl, very littly loss of activity after several months

Kong, A.M.; Speed, C.J.; O'Malley, C.J.; Layton, M.J.; Meehan, T.; Loveland, K.L.; Cheema, S.; Ooms, L.M.; Mitchell, C.A. Cloning and characterization of a 72-kDa inositol-polyphosphate 5-phosphatase localized to the Golgi network (2000), J. Biol. Chem., 275, 24052-24064.
Organisms: Mus musculus
Protein: Inpp5e (Q9JII1)
Substrates and products: phosphatidylinositol 3,4,5-trisphosphate + H2O -> phosphatidylinositol 3,4-bisphosphate + phosphate; phosphatidylinositol 3,5-bisphosphate + H2O -> phosphatidylinositol 3-phosphate + phosphate
Localisation: Golgi membrane (cytoplasmic Golgi membrane)
Source tissue: testis
Subunits: x * 72000, SDS-PAGE and deduced from gene sequence
Molecular weight: 72000 Da (x * 72000, SDS-PAGE and deduced from gene sequence)

Roschinger, W.; Muntau, A.C.; Rudolph, G.; Roscher, A.A.; Kammerer, S. Carrier assessment in families with Lowe oculocerebrorenal syndrome: Novel mutations in the OCRL1 gene and correlation of direct DNA diagnosis with ocular examination (2000), Mol. Genet. Metab., 69, 213-222.
Organisms: Homo sapiens
Variants: identification of mutants leading to Lowe oculocerebrorenal syndrome, MIM 309000
Application: medicine (examination of patients with Lowe oculocerebrorenal syndrome, MIM 309000, and their families for mutations in enzyme gene)

Johenning, F.W.; Wenk, M.R.; Uhlen, P.; Degray, B.; Lee, E.; De Camilli, P.; Ehrlich, B.E. InsP3-mediated intracellular calcium signalling is altered by expression of synaptojanin-1 (2004), Biochem. J., 382, 687-694.
Organisms: Homo sapiens
Natural substrates and products: 1-phosphatidyl-1D-myo-inositol 4,5-bisphosphate + H2O -> 1-phosphatidyl-1D-myo-inositol 4-phosphate + phosphate (synaptojanin-1 regulates of turnover of a 1-phosphatidyl-1D-myo-inositol 4,5-bisphosphate pool involved Ca2+ signalling and in clathrin and actin dynamics at the cell surface, SJ-1 attenuates the oscillations of Ca2+ induced by ATP and the catalytic domain of its 5-Pase domain mimicking the effect, overview)
Substrates and products: 1-phosphatidyl-1D-myo-inositol 4,5-bisphosphate + H2O -> 1-phosphatidyl-1D-myo-inositol 4-phosphate + phosphate; 7-nitrobenz-2-oxa-1,3-diazole 1-phosphatidyl-1D-myo-inositol 4,5-bisphosphate + H2O -> 7-nitrobenz-2-oxa-1,3-diazole 1-phosphatidyl-1D-myo-inositol 4-phosphate + phosphate (fluorescence-labeled substrate)
Metals and ions: Mg2+ (required); the enzyme reduces the Ca2+ flux in the cell
pH optimum: 7.4 (assay at)
Temperature optimum: 37 °C (assay at)
Cloning: DNA and amino acid sequence detremination and analysis, expression of GFP-tagged synaptojanin-1 in CHO cells
Names used: phosphoinositide phosphatase; PtdIns(4,5)P2 phosphatase; SJ-1; synaptojanin-1

Schmid, A.C.; Wise, H.M.; Mitchell, C.A.; Nussbaum, R.; Woscholski, R. Type II phosphoinositide 5-phosphatases have unique sensitivities towards fatty acid composition and head group phosphorylation (2004), FEBS Lett., 576, 9-13.
Organisms: Homo sapiens, Mus musculus, Rattus norvegicus
Substrates and products: 1-phosphatidyl-1D-myo-inositol 4,5-bisphosphate + H2O -> 1-phosphatidyl-1D-myo-inositol 4-phosphate + phosphate [Mus musculus]; 1-phosphatidyl-1D-myo-inositol 4,5-bisphosphate + H2O -> 1-phosphatidyl-1D-myo-inositol 4-phosphate + phosphate (good substrate) [Rattus norvegicus]; 1-phosphatidyl-1D-myo-inositol 4,5-bisphosphate + H2O -> 1-phosphatidyl-1D-myo-inositol 4-phosphate + phosphate (best substrate for OCRL) [Homo sapiens]; 1D-myo-inositol 1,3,4,5-tetrakisphosphate + H2O -> 1D-myo-inositol 1,3,4-trisphosphate + phosphate [Mus musculus, Rattus norvegicus]; 1D-myo-inositol 1,3,4,5-tetrakisphosphate + H2O -> 1D-myo-inositol 1,3,4-trisphosphate + phosphate (good substrate of OCRL, not synaptojanin2) [Homo sapiens]; 1D-myo-inositol 1,4,5-trisphosphate + H2O -> 1D-myo-inositol 1,4-bisphosphate + phosphate [Mus musculus, Homo sapiens]; D(+)-sn-1,2-di-O-hexadecanoylglyceryl 1-phosphatidyl-1D-myo-inositol 3,4,5-trisphosphate + H2O -> D(+)-sn-1,2-di-O-hexadecanoylglyceryl 1-phosphatidyl-1D-myo-inositol 3,4-bisphosphate + phosphate (3-O-phospho-linked) [Homo sapiens, Rattus norvegicus]; D(+)-sn-1,2-di-O-hexadecanoylglyceryl 1-phosphatidyl-1D-myo-inositol 3,4,5-trisphosphate + H2O -> D(+)-sn-1,2-di-O-hexadecanoylglyceryl 1-phosphatidyl-1D-myo-inositol 3,4-bisphosphate + phosphate (3-O-phospho-linked, best substrate) [Mus musculus]; D(+)-sn-1,2-di-O-hexadecanoylglyceryl 1-phosphatidyl-1D-myo-inositol 4,5-bisphosphate + H2O -> D(+)-sn-1,2-di-O-hexadecanoylglyceryl 1-phosphatidyl-1D-myo-inositol 4-phosphate + phosphate (3-O-phospho-linked, best substrate) [Mus musculus]; D(+)-sn-1,2-di-O-hexadecanoylglyceryl 1-phosphatidyl-1D-myo-inositol 4,5-bisphosphate + H2O -> D(+)-sn-1,2-di-O-hexadecanoylglyceryl 1-phosphatidyl-1D-myo-inositol 4-phosphate + phosphate (3-O-phospho-linked, best substrate for synaptojanin1) [Rattus norvegicus]; D(+)-sn-1,2-di-O-hexadecanoylglyceryl 1-phosphatidyl-1D-myo-inositol 4,5-bisphosphate + H2O -> D(+)-sn-1,2-di-O-hexadecanoylglyceryl 1-phosphatidyl-1D-myo-inositol 4-phosphate + phosphate (3-O-phospho-linked, best substrate for synaptojanin2) [Homo sapiens]; substrate specificity, no activity with 1D-myo-inositol 1,5-bisphosphate and 1D-myo-inositol 1,4,5-trisphosphate, overview [Rattus norvegicus]; substrate specificity, no activity with 1D-myo-inositol 1,5-bisphosphate, overview [Mus musculus, Homo sapiens]
pH optimum: 7.4 (assay at) [Mus musculus, Homo sapiens, Rattus norvegicus]
Temperature optimum: 30 °C (assay at) [Mus musculus, Homo sapiens, Rattus norvegicus]
Cloning: expression of GST-tagged catalytic domain comprising residues A305-A721, in Escherichia coli strain DH5alpha [Mus musculus]; expression of GST-tagged catalytic domain comprising residues S470-R962, in Escherichia coli strain DH5alpha [Rattus norvegicus]; expression of GST-tagged catalytic domains, comprising residues D474-R959 of synaptojanin2 and residues V202-E618 of OCRL, in Escherichia coli strain DH5alpha [Homo sapiens]
Purification: recombinant GST-tagged catalytic domains from Escherichia coli strain DH5alpha by glutathione affinity chromatography [Mus musculus, Rattus norvegicus]; recombinant GST-tagged catalytic domains of synaptojanin2 and OCRL from Escherichia coli strain DH5alpha by glutathione affinity chromatography [Homo sapiens]
Names used: INPP5B [Mus musculus]; cf. EC 3.1.3.56, inositol polyphosphate 5-phosphatase [Mus musculus, Homo sapiens, Rattus norvegicus]; OCRL [Homo sapiens]; synaptojanin1 [Rattus norvegicus]; synaptojanin2 [Homo sapiens]; type II phosphoinositide 5-phosphatase [Mus musculus, Homo sapiens, Rattus norvegicus]

Morales-Johansson, H.; Jenoe, P.; Cooke, F.T.; Hall, M.N. Negative regulation of phosphatidylinositol 4,5-bisphosphate levels by the INP51-associated proteins TAX4 and IRS4 (2004), J. Biol. Chem., 279, 39604-39610.
Organisms: Saccharomyces cerevisiae, Saccharomyces cerevisiae TB50
Protein: and isogenic derivatives [Saccharomyces cerevisiae, Saccharomyces cerevisiae TB50]
Natural substrates and products: 1-phosphatidyl-1D-myo-inositol 4,5-bisphosphate + H2O -> 1-phosphatidyl-1D-myo-inositol 4-phosphate + phosphate (the enzyme is involved in regulation of 1-phosphatidyl-1D-myo-inositol 4,5-bisphosphate levels, an important second messenger in signalling pathways, e.g. MAP kinase activation, enzyme regulation by effectors TAX4 and IRS4, overview) [Saccharomyces cerevisiae, Saccharomyces cerevisiae TB50]
Substrates and products: 1-phosphatidyl-1D-myo-inositol 4,5-bisphosphate + H2O -> 1-phosphatidyl-1D-myo-inositol 4-phosphate + phosphate [Saccharomyces cerevisiae, Saccharomyces cerevisiae TB50]
Activators (+): IRS4 (binds and activates the enzyme INP51, acts as a negative regulator for 1-phosphatidyl-1D-myo-inositol 4,5-bisphosphate contents, IRS4 contains an EPS15 homology domain, interaction analysis) [Saccharomyces cerevisiae]; TAX4 (binds and activates the enzyme INP51, acts as a negative regulator for 1-phosphatidyl-1D-myo-inositol 4,5-bisphosphate contents, TAX4 contains an EPS15 homology domain, interaction analysis) [Saccharomyces cerevisiae]
pH optimum: 7.4 (assay at) [Saccharomyces cerevisiae]
Temperature optimum: 37 °C (assay at) [Saccharomyces cerevisiae]
Cloning: expression of tagged enzyme [Saccharomyces cerevisiae]
Purification: recombinant tagged enzyme [Saccharomyces cerevisiae]
Names used: INP51 [Saccharomyces cerevisiae]; PI(4,5)P2 5-phosphatase [Saccharomyces cerevisiae]

Chi, Y.; Zhou, B.; Wang, W.Q.; Chung, S.K.; Kwon, Y.U.; Ahn, Y.H.; Chang, Y.T.; Tsujishita, Y.; Hurley, J.H.; Zhang, Z.Y. Comparative mechanistic and substrate specificity study of inositol polyphosphate 5-phosphatase Schizosaccharomyces pombe Synaptojanin and SHIP2 (2004), J. Biol. Chem., 279, 44987-44995.
Organisms: Schizosaccharomyces pombe
Reaction and mechanism: 1-phosphatidyl-1D-myo-inositol 4,5-bisphosphate + H2O = 1-phosphatidyl-1D-myo-inositol 4-phosphate + phosphate (catalytic and kinetic reaction mechanism, substrate binding, overview)
Natural substrates and products: the enzyme has multiple roles in cellular signalling and may regulate distinct pathways
Substrates and products: 1-phosphatidyl-1D-myo-inositol 3,4,5-trisphosphate + H2O -> 1-phosphatidyl-1D-myo-inositol 3,4-bisphosphate + phosphate; 1-phosphatidyl-1D-myo-inositol 3,5-bisphosphate + H2O -> 1-phosphatidyl-1D-myo-inositol 3-phosphate + phosphate; 1-phosphatidyl-1D-myo-inositol 4,5-bisphosphate + H2O -> 1-phosphatidyl-1D-myo-inositol 4-phosphate + phosphate; 1D-myo-inositol 1,2,4,5,6-pentakisphosphate + H2O -> 1D-myo-inositol 1,2,4,6-tetrakisphosphate + phosphate; 1D-myo-inositol 1,2,4,5-tetrakisphosphate + H2O -> 1D-myo-inositol 1,2,4-trisphosphate + phosphate; 1D-myo-inositol 1,3,4,5-tetrakisphosphate + H2O -> 1D-myo-inositol 1,3,4-trisphosphate + phosphate; 1D-myo-inositol 1,4,5-trisphosphate + H2O -> 1D-myo-inositol 1,4-bisphosphate + phosphate; 1D-myo-inositol 2,4,5,6-tetrakisphosphate + H2O -> 1D-myo-inositol 2,4,6-trisphosphate + phosphate; 1D-myo-inositol 2,4,5-trisphosphate + H2O -> 1D-myo-inositol 2,4-bisphosphate + phosphate (preferred substrate); 1D-myo-inositol 4,5,6-trisphosphate + H2O -> 1D-myo-inositol 4,6-bisphosphate + phosphate; 3-O-methylfluorescein phosphate + H2O -> 3-O-methylfluorescein + phosphate; 4-nitrophenyl phosphate + H2O -> 4-nitrophenol + phosphate; 7-methyl-6-thioguanosine + H2O -> 7-methyl-6-thioguanine + ribose 1-phosphate (spectrophotometric continuous coupled enzyme assay substrate); substrate specificity, no activity with 1-phosphatidyl-1D-myo-inositol 5-phosphate, 1D-myo-inositol 1,5-bisphosphate, 1D-myo-inositol 1,3,5-trisphosphate, and with alpha-D-glucose 1-phosphate, D-glucose 6-phosphate, and alpha-D,L-glycerophosphate, overview
Metals and ions: Co2+ (activates, competitive binding to other metal ions, KM 0.0145 mM and turnover number 7.28 s-1 at pH 7.0, 30°C, recombinant enzyme); Mg2+ (required, optimal at 2 mM, existence of a second inhibitory metal binding site, competitive binding to other metal ions, KM 0.53 mM and turnover number 9.64 s-1 at pH 7.0, 30°C, recombinant enzyme); Mn2+ (activates, competitive binding to other metal ions, KM 0.012 mM and turnover number 7.48 s-1 at pH 7.0, 30°C, recombinant enzyme); Ni2+ (activates, competitive binding to other metal ions, KM 0.0064 mM and turnover number 5.48 s-1 at pH 7.0, 30°C, recombinant enzyme)
Inhibitors (-): Ca2+ (competitive to Mg2+); Cu2+
KM: kinetics, substrate specificity, overview; 0.056 mM for 7-methyl-6-thioguanosine (pH 7.0, 30°C, recombinant enzyme)
kcat: 11 s-1 for 7-methyl-6-thioguanosine (pH 7.0, 30°C, recombinant enzyme)
Variants: E597Q (site-directed mutagenesis, the mutant enzyme shows an over 140fold increased catalytic efficiency and a 2.4fold reduced affinity for Mg2+ compared to the wild-type enzyme)
Subunits: three-dimensional structure analysis of enzyme with active site-bound substrate, analysis of crystal structure
pH optimum: 7-7.4 (assay at)
pH range: pH profile
Temperature optimum: 30 °C (assay at)
Cloning: expression of His-tagged full length enzyme in Escherichia coli strain BL21(DE3)
Purification: recombinant His-tagged full length enzyme from Escherichia coli strain BL21(DE3) by nickel affinity chromatography
Names used: cf. EC 3.1.3.56, inositol polyphosphate 5-phosphatase; SPsynaptojanin; Synaptojanin

Zhong, R.; Burk, D.H.; Morrison, W.H., 3rd; Ye, Z.H. FRAGILE FIBER3, an Arabidopsis gene encoding a type II inositol polyphosphate 5-phosphatase, is required for secondary wall synthesis and actin organization in fiber cells (2004), Plant Cell, 16, 3242-3259.
Organisms: Arabidopsis thaliana
Protein: IP5P15 (Q84W55) (gene fra3, i.e. FRAGILE FIBER3)
Natural substrates and products: 1-phosphatidyl-1D-myo-inositol 4,5-bisphosphate + H2O -> 1-phosphatidyl-1D-myo-inositol 4-phosphate + phosphate (the enzyme is involved in regulation of 1-phosphatidyl-1D-myo-inositol 4,5-bisphosphate levels in stem); the enzyme is essential in secondary cell wall synthesis in fiber cells and xylem vessels, enzyme deficiency causes a high reduction in secondary cell wall thickness and stem stability due to altered actin organization in fiber cells
Substrates and products: 1-phosphatidyl-1D-myo-inositol 3,4,5-trisphosphate + H2O -> 1-phosphatidyl-1D-myo-inositol 3,4-bisphosphate + phosphate (recombinant enzyme); 1-phosphatidyl-1D-myo-inositol 4,5-bisphosphate + H2O -> 1-phosphatidyl-1D-myo-inositol 4-phosphate + phosphate (preferred substrate of the recombinant enzyme); 1D-myo-inositol 1,4,5-trisphosphate + H2O -> 1D-myo-inositol 1,4-bisphosphate + phosphate (recombinant enzyme); substrate specificity, no activity with 1D-myo-inositol 1,3,4,5-tetrakisphosphate, 1-phosphatidyl-1D-myo-inositol 3,4-bisphosphate, 1-phosphatidyl-1D-myo-inositol 5-phosphate, 1-phosphatidyl-1D-myo-inositol 4-phosphate, and 1-phosphatidyl-1D-myo-inositol 3-phosphate
Metals and ions: Mg2+ (required for activity, maximal activity at 3 mM)
Localisation: cell wall
Source tissue: fiber (high expression of FRA3); stem (inflorescence stems); vascular tissue; xylem
Variants: construction of catalytically inactive fra3 missense mutants with an amino acid substitution in the conserved motif II of the catalytic domain, FRA3 overexpressing transgenic plants do not show a phenotype
Subunits: the enzyme is composed of two domains, an N-terminal WD-repeat domain and a C-terminal catalytic domain
pH optimum: 6.5-7.5
pH range: 5-9
Temperature optimum: 22 °C
Temperature range: 22-37 °C
Cloning: gene fra3, expression pattern, DNA and amino acid sequence determination and analysis, complementation of an enzyme-deficient mutant
Names used: 5PTase; FRA3; cf. EC 3.1.3.56, inositol polyphosphate 5-phosphatase; type II 5PTase; type II inositol polyphosphate 5-phosphatase

Zhong, R.; Ye, Z.H. Molecular and biochemical characterization of three WD-repeat-domain-containing inositol polyphosphate 5-phosphatases in Arabidopsis thaliana (2004), Plant Cell Physiol., 45, 1720-1728.
Organisms: Arabidopsis thaliana
Protein: IP5P14 (Q9SKB7) (gene 5PTase14)
Natural substrates and products: 1-phosphatidyl-1D-myo-inositol 4,5-bisphosphate + H2O -> 1-phosphatidyl-1D-myo-inositol 4-phosphate + phosphate
Substrates and products: 1-phosphatidyl-1D-myo-inositol 3,4,5-trisphosphate + H2O -> 1-phosphatidyl-1D-myo-inositol 3,4-bisphosphate + phosphate; 1-phosphatidyl-1D-myo-inositol 4,5-bisphosphate + H2O -> 1-phosphatidyl-1D-myo-inositol 4-phosphate + phosphate (best substrate); 1D-myo-inositol 1,4,5-trisphosphate + H2O -> 1D-myo-inositol 1,4-bisphosphate + phosphate; substrate specificity, no activity with 1D-myo-inositol 1,3,4,5-tetrakisphosphate, 1-phosphatidyl-1D-myo-inositol 3,4-bisphosphate, 1-phosphatidyl-1D-myo-inositol 5-phosphate, 1-phosphatidyl-1D-myo-inositol 4-phosphate, and 1-phosphatidyl-1D-myo-inositol 3-phosphate
Metals and ions: Mg2+ (required for activity, maximal activity at 3 mM)
KM: kinetics
Source tissue: leaf (very low expression of 5PTase14); expression pattern; root (low expression of 5PTase14); seedling; shoot tip (high expression of 5PTase14); stem (very low expression of 5PTase14)
Subunits: the enzyme contains a WD-repeat domain and a 5PTase catalytic domain, domain organization
Cloning: gene 5PTase14, DNA and amino acid sequence determination and analysis, genetic organization, expression of His-tagged full length enzyme in yeast
Purification: recombinant His-tagged enzyme from yeast by nickel affinity chromatography
Names used: 5PTase; inositol polyphosphate 5-phosphatase; cf. EC 3.1.3.56, inositol polyphosphate 5-phosphatase; type II inositol polyphosphate 5-phosphatase